MNXR144900: phosphatidylserine decarboxylase

Reaction: ps_BS = phosphatidylethanolamine + 50 CO2
Not balanced or not checked.
Compounds:
- ps_BS (MNXM1108037; seedM:cpd11455), C8H11NO10P*2, charge -1, SMILES [*]C(=O)OCC(COP(=O)([O-])OC[C@H]([NH3+])C(=O)[O-])OC([*])=O
- phosphatidylethanolamine (MNXM115; chebi:16038), C7H12NO8P*2, charge 0, SMILES [*]C(=O)OCC(COP(=O)(O)OCCN)OC([*])=O
- CO2 (MNXM13; chebi:16526), CO2, charge 0, SMILES O=C=O

The same reaction in each source database:
- ModelSEED rxn13894 (phosphatidylserine decarboxylase; PSDC_PA): 0.02 ps_BS = CO2 + 0.02 Phosphatidylethanolamine
